Text mining of the figure suggests these Homo sapiens genes: CGAS, MUC1, CTLA4

Caption: The diagram of combination of ICIs and other treatment. Anthracyclines, taxanes, cisplatin, doxorubicin and Albumin-PTX, and eribulin are used to combine with ICIs to enhance the clinical response in early and metastatic TNBC. Low-dose RT with Nivolumab and RT with Pembrolizumab enhance anti-tumor efficacy in TNBC. The Ad.sT interfered with TGF β-1 binding and improved the immunotherapeutic effect of ICIs. The regimen of adenovirus-mediated HSV thymidine kinase, SBRT, and pembrolizumab improve the therapeutic efficacy in patients with mTNBC, PARPIs upregulate IFN responses through the cGAS-cGAMP-STING pathway to upregulate PD-L1 expression. Low doses of VEGFR2 antibodies provoke CD8 + T cells and macrophages to secrete OPN and promote the production of TGF-β which upregulates the expression of PD-1. PI3K-γ inhibitor eganelisib (IPI-549) and PTX enhanced the efficacy of α-PD1 in TNBC. 2 F-Fuc enhances the activation of T cells by reducing B7H3 glycosylation and restoring the susceptibility of tumor cells to enhance PD-L1 efficacy. Olaparib, Ipatasertib, cobimetinib, entinostat, ladiratuzumab vedotin, and trastuzumab deruxtecan combined with ICIs and chemo drugs has demonstrated favorable efficacy in managing TNBC. The combining anti-PD-1 therapy with iPPO and MW offers an effective tumor growth inhibition effect. in a study. In combination with anti-PD-L1 therapy, mEHGZ effectively induced IFN-γ positivity in TNBC. The combination treatment with the CTLA-4 and MUC1 messenger RNA nanomachines is associated with lower expression of IL-6 and TNF-α, which may reshape the immunosuppressive TME
Paper: Advances in immunotherapy for triple-negative breast cancer. Yang Liu, et al. Mol Cancer. 2023;22:145. PMC10474743, F4
Pathway figure: Advances in immunotherapy for triple-negative breast cancer
